A KEGG ortholog group

[Pathways]
  MAPK signaling pathway - plant (map04016)
  Plant-pathogen interaction (map04626)

[Functional classification]
  KEGG Orthology (KO) > Brite Hierarchies > Protein families: metabolism > Protein kinases
  Enzymes > 2. Transferases > 2.7  Transferring phosphorus-containing groups > 2.7.11  Protein-serine/threonine kinases > 2.7.11.1  non-specific serine/threonine protein kinase
  Protein kinases > Serine/threonine kinases: TKL group > IRAK family

This ortholog is LRR receptor-like serine/threonine-protein kinase FLS2.
KEGG ortholog K13420
Symbol: FLS2
EC: 2.7.11.1

[Genes in model organisms]
  Arabidopsis thaliana (thale cress): FLS2
  Oryza sativa japonica (Japanese rice): 4337016

[References]
  Chinchilla D et al. The Arabidopsis receptor kinase FLS2 binds flg22 and determines the specificity of flagellin perception. Plant Cell 18:465-76 (2006) doi:10.1105/tpc.105.036574
